DCTN3 (Homo sapiens): relations recorded in Comparative Toxicogenomics Database
Gene-to-gene relations here were derived automatically, often by joining two papers through a shared chemical. They need not mean that one gene acts on the other.

DCTN3 has its state changed by AQP7 [PMID 11972053, 32406909]; AQP9 [PMID 11972053, 19341753, 32406909]; AS3MT [PMID 28537708, 32406909]; CTSL [PMID 23968587, 32406909]; GSTO1 [PMID 16930657, 32406909]; PNP [PMID 12928150, 19248796, 32406909]; SLCO1B1 [PMID 16479312, 32406909].
DCTN3 is affected by 4,4'-sulfonyldiphenol [PMID 34186270]; Bisphenol B [PMID 34186270]; Vitamin E [PMID 19244175]; aristolochic acid A [PMID 33212167]; arsenite(3-) [PMID 32406909]; bisphenol A [PMID 34186270]; cisplatin [PMID 27594783]; copper(II) sulfate [PMID 19549813]; hydrogen peroxide [PMID 20044591]; ivermectin [PMID 32959892]; methyl methanesulfonate [PMID 23649840]; methylmercury chloride [PMID 28001369]; sodium arsenite [PMID 29361514, 34032870]; sunitinib [PMID 31533062]; valproic acid [PMID 23179753, 25979313, 27188386, 29154799].
DCTN3 is in a complex with G3BP1.